# Zur regulon

Organism: Arthrobacter aurescens TC1
Source: RegPrecise 3
Regulator type: Transcription factor
Regulation mode: repressor
Size: 7 genes in 4 operons
Method: comparative genomics reconstruction; positions are relative to the first gene's start codon

Regulated operons:
Operon yciC-rpmJ2
  Site: TATTGAGAATGCTTCTCAATA at -118 (score 6)
  yciC (AAur_2880): Putative metal chaperone, involved in Zn homeostasis, GTPase of COG0523 family
  rpmJ2 (AAur_2879): LSU ribosomal protein L36p
Operon znuB2
  Site: TTTTGATAATGAATCTCAATA at -2 (score 5.5)
  znuB2 (AAur_1962): Zinc ABC transporter, inner membrane permease protein ZnuB
Operon znuA-znuC-znuB
  Site: AATTGTGTTTGATTCTCATTT at -2 (score 4.2)
  znuA (AAur_2632): Zinc ABC transporter, periplasmic-binding protein ZnuA
  znuC (AAur_2631): Zinc ABC transporter, ATP-binding protein ZnuC
  znuB (AAur_2629): Zinc ABC transporter, inner membrane permease protein ZnuB
Operon znuC2
  Site: TATTGAGATTCATTATCAAAA at 23 (score 5.5)
  znuC2 (AAur_1961): Zinc ABC transporter, ATP-binding protein ZnuC

Biological process: Zinc homeostasis
Effector: Zinc ion, (Zn2+)
Regulator family: FUR
Regulator locus tag: AAur_2630
Regulog: Zur - Micrococcineae
